5-fluorouridine
Homo sapiens, Comparative Toxicogenomics Database, MeSH C001943

5-fluorouridine binds to protein:
- SOD1 (PMID 23612299)

5-fluorouridine binds to protein mutant form:
- SOD1 (PMID 23612299)

Interactions in context:
- ABCC5 protein results in increased export of 5-fluorouridine (PMID 15897250)
